epyrifenacil
Mus musculus, Comparative Toxicogenomics Database, MeSH C000722807

Epyrifenacil metabolite results in decreased activity of protein:
- Ppox (PMID 34908893)

Epyrifenacil results in decreased activity of protein:
- Ppox (PMID 34908893)

Interactions in context:
- Rifampin inhibits the reaction [SLCO1A1 protein results in increased uptake of epyrifenacil metabolite] (PMID 34619012)
- rifamycin SV inhibits the reaction [SLCO1A1 protein results in increased uptake of epyrifenacil metabolite] (PMID 34619012)
- SLCO1A1 protein results in increased uptake of epyrifenacil metabolite (PMID 34619012)
- Digoxin inhibits the reaction [SLCO1A4 protein results in increased uptake of epyrifenacil metabolite] (PMID 34619012)
- Rifampin inhibits the reaction [SLCO1A4 protein results in increased uptake of epyrifenacil metabolite] (PMID 34619012)
- rifamycin SV inhibits the reaction [SLCO1A4 protein results in increased uptake of epyrifenacil metabolite] (PMID 34619012)
- SLCO1A4 protein results in increased uptake of epyrifenacil metabolite (PMID 34619012)
- Rifampin inhibits the reaction [SLCO1B2 protein results in increased uptake of epyrifenacil metabolite] (PMID 34619012)
- rifamycin SV inhibits the reaction [SLCO1B2 protein results in increased uptake of epyrifenacil metabolite] (PMID 34619012)
- SLCO1B2 protein results in increased uptake of epyrifenacil metabolite (PMID 34619012)
